HrcA regulon
Methylotenera mobilis JLW8, RegPrecise 3

Biological process: Heat shock response
Effector: Heat shock
Regulator family: HrcA
Regulator locus tag: Mmol_1714
Regulog: HrcA - Various betaproteobacteria
Regulator type: Transcription factor
Regulation mode: repressor
Size: 3 genes in 2 operons
Method: comparative genomics reconstruction; positions are relative to the first gene's start codon

Regulated operons:
Operon rpoH
  Site: CTAGCACTCTCGAACGTAGAGTGCTAA at -56 (score 7)
  rpoH (Mmol_1814): Heat shock response RNA polymerase sigma factor RpoH (Sigma 32)
Operon groS-groL
  Site: TTAGCAATCGAGGTGCGCGAGTGCTAA at -94 (score 6.9)
  groS (Mmol_0429): Heat shock protein 60 family co-chaperone GroES
  groL (Mmol_0428): Heat shock protein 60 family chaperone GroEL
